Type: protein
Organism: Homo sapiens

Targets:
1. [this protein] up-regulates Cell_cycle_block (phenotype) (indirect). PMID 24470334
2. [this protein] up-regulates Cell_cycle_exit (phenotype) (indirect). PMID 9388774
3. [this protein] up-regulates the activity of RB1 (indirect). PMID 10439039
4. [this protein] down-regulates Cell_cycle_progress (phenotype) (indirect). PMID 24470334
5. [this protein] down-regulates CCNB1 by binding. PMID 19158493
6. [this protein] down-regulates CDK1 by binding. PMID 15340381
7. [this protein] down-regulates CDK2 by binding. PMID 16982699
8. [this protein] down-regulates CDK3 by binding. PMID 7626805
9. [this protein] down-regulates CDK4 by binding. PMID 7626805
10. [this protein] down-regulates CDK6 by binding. PMID 7626805
11. [this protein] down-regulates the activity of CyclinB/CDK1 (complex) by binding. PMID 10913154
12. [this protein] down-regulates the activity of CyclinE/CDK2 (complex) by binding. PMID 11154267
13. [this protein] down-regulates PCNA by binding. PMID 22911014

Regulator: CDKN1A
Identifier: P38936
Protein name: Cyclin-dependent kinase inhibitor 1